Kinetic measurements of one enzymatic reaction
Escherichia coli: glutamate---cysteine ligase (EC 6.3.2.2), gshA (P0A6W9), gshA (P0A6X0), gshA (Q8X900). Source: Escherichia coli gamma-Glutamylcysteine Synthetase (PMID 11675389).
  forward direction; cofactor Mn2+; recombinant; pH 8.2, 37 °C; concentration(L-Glutamate) 0.025 M, concentration(Mn2+) 0.01 M, Km(L-Alanine) 0.0078 ± 0.0023 M, Vmax 22.5 ± 3.333 mol s^-1 g^-1, concentration(ATP) 0.01 M
Escherichia coli: glutamate---cysteine ligase (EC 6.3.2.2), gshA (Q8X900), gshA (P0A6W9), gshA (P0A6X0). Source: Escherichia coli gamma-Glutamylcysteine Synthetase (PMID 11675389).
  forward direction; cofactor Mg2+; recombinant; pH 8.2, 37 °C; concentration(L-Glutamate) 0.025 M, Vmax 120.3 ± 14.44 mol s^-1 g^-1, concentration(Mg2+) 0.025 M, Km(L-Alanine) 0.0217 ± 0.0036 M, concentration(ATP) 0.01 M

Reaction: ATP + L-Alanine + L-Glutamate <-> ADP + Phosphate + L-gamma-Glutamyl-L-alanine (SABIO-RK)